Folate biosynthesis in Crypthecodinium cohnii
Subsystem of Berzins2022 - Crypthecodinium cohnii medium scale model (BioModels MODEL2112300001), a genome-scale metabolic model of Crypthecodinium cohnii. It holds 17 reactions.

1. 5,6,7,8-tetrahydrobiopterin:NADP+ oxidoreductase (R01794), EC 1.5.1.34
   NADPH + H+ + Dihydrobiopterin <-> NADP+ + Tetrahydrobiopterin  (cytoplasm)
   Note: Included by getKEGGModelForOrganism (using HMMs)

2. L-phenylalanine,tetrahydrobiopterin:oxygen oxidoreductase(4-hydroxylating) (R07211), EC 1.14.16.1
   Oxygen + L-Phenylalanine + Tetrahydrobiopterin <-> L-Tyrosine + 4a-Hydroxytetrahydrobiopterin  (cytoplasm)
   Note: Included by getKEGGModelForOrganism (using HMMs)

3. L-tyrosine,tetrahydrobiopterin:oxygen oxidoreductase(3-hydroxylating) (R07212), EC 1.14.16.2
   Oxygen + L-Tyrosine + Tetrahydrobiopterin <-> 3,4-Dihydroxy-L-phenylalanine + 4a-Hydroxytetrahydrobiopterin  (cytoplasm)
   Note: Included by getKEGGModelForOrganism (using HMMs)

4. 5,6,7,8-tetrahydrofolate:NADP+ oxidoreductase (DHFR), EC 1.5.1.3
   NADP+ + Tetrahydrofolate <-> NADPH + H+ + Dihydrofolate  (cytoplasm)
   Note: Included by getKEGGModelForOrganism (using HMMs)

5. chorismate:L-glutamine aminotransferase (ADCS), EC 2.6.1.85
   L-Glutamine + Chorismate -> L-Glutamate + 4-Amino-4-deoxychorismate  (cytoplasm)
   Note: Included by getKEGGModelForOrganism (using HMMs)

6. 4-amino-4-deoxychorismate pyruvate-lyase (ADCL), EC 4.1.3.38
   4-Amino-4-deoxychorismate -> Pyruvate + 4-Aminobenzoate  (cytoplasm)
   Note: Included by getKEGGModelForOrganism (using HMMs)

7. 6-(hydroxymethyl)-7,8-dihydropterin:4-aminobenzoate 2-amino-4-hydroxydihydropteridine-6-methenyltransferase (DHPS2), EC 2.5.1.15
   6-(Hydroxymethyl)-7,8-dihydropterin + 4-Aminobenzoate <-> H2O + Dihydropteroate  (cytoplasm)
   Note: Included by getKEGGModelForOrganism (using HMMs)

8. (7,8-dihydropterin-6-yl)methyl diphosphate:4-aminobenzoate 2-amino-4-hydroxy-7,8-dihydropteridine-6-methenyltransferase (FOLD), EC 2.5.1.15
   6-Hydroxymethyl-7,8-dihydropterin diphosphate + 4-Aminobenzoate <-> Diphosphate + Dihydropteroate  (cytoplasm)
   Note: Included by getKEGGModelForOrganism (using HMMs)

9. 7,8-dihydroneopterin-3'-triphosphate phosphohydrolase (alkaline optimum) (AKP1), EC 3.1.3.1
   3 H2O + 7,8-Dihydroneopterin 3'-triphosphate <-> 3 Orthophosphate + 2 H+ + 7,8-Dihydroneopterin  (cytoplasm)
   Note: Included by getKEGGModelForOrganism (using HMMs)

10. 7,8-dihydroneopterin glycolaldehyde-lyase [6-(hydroxymethyl)-7,8-dihydropterin-forming] (DHNPA), EC 4.1.2.25
   7,8-Dihydroneopterin <-> 6-(Hydroxymethyl)-7,8-dihydropterin + Glycolaldehyde  (cytoplasm)
   Note: Included by getKEGGModelForOrganism (using HMMs)

11. GTP 3',8-cyclase [(8S)-3',8-cyclo-7,8-dihydroguanosine 5'-triphosphate-forming] (R09394), EC 4.1.99.22
   S-Adenosyl-L-methionine + Reduced acceptor + GTP <-> Acceptor + L-Methionine + 5'-Deoxyadenosine + (8S)-3',8-Cyclo-7,8-dihydroguanosine 5'-triphosphate  (cytoplasm)
   Note: Included by getKEGGModelForOrganism (using HMMs)

12. (8S)-3',8-cyclo-7,8-dihydroguanosine 5'-triphosphate lyase (cyclic pyranopterin phosphate-forming) (R11372), EC 4.6.1.17
   H2O + (8S)-3',8-Cyclo-7,8-dihydroguanosine 5'-triphosphate <-> Diphosphate + Precursor Z  (cytoplasm)
   Note: Included by getKEGGModelForOrganism (using HMMs)

13. thiocarboxylated molybdopterin synthase:cyclic pyranopterin phosphate sulfurtransferase (R09395), EC 2.8.1.12
   2 Thiocarboxy-[sulfur-carrier protein] + Precursor Z <-> Molybdopterin + 2 Sulfur-carrier protein  (cytoplasm)
   Note: Included by getKEGGModelForOrganism (using HMMs)

14. 7,8-dihydroneopterin glycolaldehyde-lyase [6-(hydroxymethyl)-7,8-dihydropterin-forming] mitochondrial (DHNPAm), EC 4.1.2.25
   7,8-Dihydroneopterin <-> 6-(Hydroxymethyl)-7,8-dihydropterin + Glycolaldehyde  (mitochondrion)
   Note: Included by getKEGGModelForOrganism (using HMMs)

15. 6-hydroxymethyl-dihydropterin pyrophosphokinase (HPPK2), EC 2.7.6.3
   6-(Hydroxymethyl)-7,8-dihydropterin + ATP <-> 6-Hydroxymethyl-7,8-dihydropterin diphosphate + AMP  (mitochondrion)
   Note: Included by getKEGGModelForOrganism (using HMMs)

16. (7,8-dihydropterin-6-yl)methyl diphosphate:4-aminobenzoate 2-amino-4-hydroxy-7,8-dihydropteridine-6-methenyltransferase mitochondrial (FOLDm), EC 2.5.1.15
   6-Hydroxymethyl-7,8-dihydropterin diphosphate + 4-Aminobenzoate <-> Diphosphate + Dihydropteroate  (mitochondrion)
   Note: Included by getKEGGModelForOrganism (using HMMs)

17. 6-(hydroxymethyl)-7,8-dihydropterin:4-aminobenzoate 2-amino-4-hydroxydihydropteridine-6-methenyltransferase mitochondrial (DHPS2m), EC 2.5.1.15
   6-(Hydroxymethyl)-7,8-dihydropterin + 4-Aminobenzoate <-> H2O + Dihydropteroate  (mitochondrion)
   Note: Included by getKEGGModelForOrganism (using HMMs)